The Bacillus Spore Morphogenesis and Germination Holin (BSH) Family (TC 1.E.23)

Transporter Classification Database family. Class 1: Channels/Pores; subclass 1.E: Holins.

Real et al. (2005) have described a holin in Bacillus subtilis that is involved in spore morphogenesis and germination. The gene encoding this holin is ywcE, and mutants lacking its gene product have spores that exhibit outer coat defects. These spores lack the characteristic striatal pattern, and the outer coat fails to attach to the underlying inner coat. Finally, the mutant spores accumulate reduced amounts of dipicolinic acid. Homologues are found only in Bacillus species.